Efferocytosis
Atlas of Inflammation Resolution. Organism: Homo sapiens.

Steps:
- IL13 [secreted] activates IL4 Receptor [macrophage] (PMID 22566847)
- IL4 Receptor [macrophage] may activate STAT6 [macrophage] (PMID 22566847)
- STAT6 [macrophage] may activate TFs (PPARG, LXR, RXR) [nucleus] (PMID 22566847)
- TFs (PPARG, LXR, RXR) [nucleus] activates MFGE8 [nucleus] (PMID 28167649)
- TFs (PPARG, LXR, RXR) [nucleus] may activate apoptotic cell clearance [macrophage] (PMID 28167649)
- TFs (PPARG, LXR, RXR) [nucleus] may activate IL10 [macrophage] (PMID 28167649)
- TFs (PPARG, LXR, RXR) [nucleus] may activate TGFB1 [macrophage] (PMID 28167649)
- TFs (PPARG, LXR, RXR) [nucleus] may activate CD36 [macrophage] (PMID 28167649)
- TFs (PPARG, LXR, RXR) [nucleus] may inhibit NOS2 [macrophage] (PMID 28167649)
- TFs (PPARG, LXR, RXR) [nucleus] may activate ABCA1 [macrophage] (PMID 28167649)
- TFs (PPARG, LXR, RXR) [nucleus] activates m2 phenotype and behavior [macrophage] (PMID 28194400)
- MFGE8 [nucleus] => MFGE8 [secreted] (transport; PMID 28167649)
- MFGE8 [secreted] activates AvB3 [macrophage] (PMID 28167649)
- MFGE8 [secreted] activates AvB5 [macrophage] (PMID 28167649)
- AvB3 [macrophage] activates RAC [macrophage] (PMID 28167649)
- AvB3 [macrophage] may activate TGFB1 [macrophage] (PMID 28167649)
- RAC [macrophage] may activate SCAR/WAVE complex [macrophage] (PMID 28167649)
- SCAR/WAVE complex [macrophage] activates ARP2:ARP3 [macrophage] (PMID 32251387)
- ARP2:ARP3 [macrophage] activates apoptotic cell clearance [macrophage] (PMID 32251387)
- Apoptotic Material => Apoptotic Material [phagosome] (transport; catalysed by apoptotic cell clearance [macrophage]; PMID 28167649)
- Apoptotic Material [phagosome] may activate TFs (PPARG, LXR, RXR) [nucleus] (PMID 28167649)
- AvB5 [macrophage] activates RAC [macrophage] (PMID 28167649)
- AvB5 [macrophage] may activate TGFB1 [macrophage] (PMID 28167649)
- IRF3 [macrophage] => IRF3 {phosphorylated} [macrophage] (catalysed by STING:cGAMP:TBK1 [cytosol]; PMID 32251387)
- IRF3 {phosphorylated} [macrophage] activates immune response [macrophage] (PMID 32251387)
- DNA [nucleus] => DNA [secreted] (transport; PMID 32251387)
- DNA [secreted] activates TLR9 [macrophage] (PMID 32251387)
- TLR9 [macrophage] activates immune response [macrophage] (PMID 32251387)
- ADAM10 [apoptoticcell] may activate CX3CL1 (PMID 28167649)
- CX3CL1 activates CX3CR1 [macrophage] (PMID 28167649)
- CX3CR1 [macrophage] may activate apoptotic cell clearance [macrophage] (PMID 28167649)
- CX3CR1 [macrophage] may inhibit TGFB1 [macrophage] (PMID 28167649)
- CX3CR1 [macrophage] may activate HMOX1 [macrophage] (PMID 28167649)
- CX3CR1 [macrophage] may activate EREG [macrophage] (PMID 28167649)
- CX3CR1 [macrophage] may inhibit neutrophil extravasation (PMID 28167649)
- ADAM17 [apoptoticcell] may activate CX3CL1 (PMID 28167649)
- AMP [secreted] => adenosine (catalysed by NT5E; PMID 28167649)
- adenosine activates Ado Receptor [macrophage] (PMID 28167649)
- Ado Receptor [macrophage] activates ADCY [macrophage] (PMID 28167649)
- Ado Receptor [macrophage] may activate PPARG [macrophage] (PMID 28167649)
- Ado Receptor [macrophage] may inhibit CXCL1 [macrophage] (PMID 28167649)
- Ado Receptor [macrophage] may inhibit CXCL2 [macrophage] (PMID 28167649)
- Ado Receptor [macrophage] may inhibit IL1 [macrophage] (PMID 28167649)
- Ado Receptor [macrophage] may activate apoptotic cell clearance [macrophage] (PMID 28167649)
- Ado Receptor [macrophage] may inhibit neutrophil extravasation (PMID 28167649)
- ATP [macrophage] => cAMP [macrophage] (catalysed by ADCY [macrophage]; PMID 28167649)
- cAMP [macrophage] activates PKA [macrophage] (PMID 27187360)
- cAMP [macrophage] activates CREB [macrophage] (PMID 25343148)
- CREB [macrophage] activates PTGS2 [macrophage] (PMID 19366914)
- ATP [secreted] => AMP [secreted] (catalysed by ENTPD1; PMID 28167649)
- AMP [apoptoticcell] => AMP [secreted] (transport; catalysed by PANX1 [apoptoticcell]; PMID 28167649)
- ATP [apoptoticcell] => ATP [secreted] (transport; catalysed by PANX1 [apoptoticcell]; PMID 28167649)
- UTP [apoptoticcell] => UTP [secreted] (transport; catalysed by PANX1 [apoptoticcell]; PMID 32251387)
- RvD1 activates GPR32 [macrophage] (PMID 23788426)
- RvD1 activates FPR2 [macrophage] (PMID 23788426)
- REL [macrophage] => REL:REL [macrophage] (catalysed by FPR2 [macrophage], GPR32 [macrophage]; PMID 23788426)
- REL:REL [macrophage] activates apoptotic cell clearance [macrophage] (PMID 23788426)
- REL:REL [macrophage] inhibits TNF [macrophage] (PMID 23788426)
- GPR132 [macrophage] => PGE2 [macrophage] (PMID 22566847)
- PGE2 [macrophage] => PGE2 [secreted] (transport; PMID 22566847)
- PGE2 [secreted] activates PGE2_Receptors (PTGER2, PTGER4) [macrophage] (PMID 22566847)
- PGE2_Receptors (PTGER2, PTGER4) [macrophage] activates LXA4 [macrophage] (PMID 22566847)
- PGE2_Receptors (PTGER2, PTGER4) [macrophage] activates RvE1 [macrophage] (PMID 22566847)
- PGE2_Receptors (PTGER2, PTGER4) [macrophage] activates RAC [macrophage] (PMID 22566847)
- LXA4 [macrophage] => LXA4 [secreted] (transport; PMID 22566847)
- LXA4 [secreted] activates FPR2 [macrophage] (PMID 22566847)
- RvE1 [macrophage] => RvE1 [secreted] (transport; PMID 22566847)
- RvE1 [secreted] activates CMKLR1 [macrophage] (PMID 22566847)
- apoptotic process [apoptoticcell] may activate SPHK2 [apoptoticcell] (PMID 28167649)
- apoptotic process [apoptoticcell] may activate SPHK1 [apoptoticcell] (PMID 28167649)
- apoptotic process [apoptoticcell] may activate CASP3 [apoptoticcell] (PMID 32251387)
- sphingosine [apoptoticcell] => S1P [apoptoticcell] (catalysed by SPHK2 [apoptoticcell], SPHK1 [apoptoticcell]; PMID 32251387)
- S1P [apoptoticcell] => S1P [secreted] (transport; PMID 28167649)
- S1P [secreted] activates S1PR [macrophage] (PMID 28167649)
- S1PR [macrophage] activates ADCY [macrophage] (PMID 28167649)
- S1PR [macrophage] may activate apoptotic cell clearance [macrophage] (PMID 28167649)
- S1PR [macrophage] may activate IL10 [macrophage] (PMID 28167649)
- S1PR [macrophage] may activate VEGF [macrophage] (PMID 28167649)
- S1PR [macrophage] may inhibit TNF [macrophage] (PMID 28167649)
- S1PR [macrophage] may inhibit IL12 [macrophage] (PMID 28167649)
- S1PR [macrophage] may activate EPO [macrophage] (PMID 28167649)
- S1PR [macrophage] may activate NR4A1 [macrophage] (PMID 28167649)
- S1PR [macrophage] may activate THBS1 [macrophage] (PMID 28167649)
- S1PR [macrophage] may activate PPARA [macrophage] (PMID 32251387)
- CASP3 [apoptoticcell] activates PLA2G6 [apoptoticcell] (PMID 32251387)
- CASP3 [apoptoticcell] activates XKR8 [apoptoticcell] (PMID 32251387)
- CASP3 [apoptoticcell] inhibits ATPAF1 [apoptoticcell] (PMID 32251387)
- CASP3 [apoptoticcell] inhibits DFFA [apoptoticcell] (PMID 32251387)
- phosphatidylcholine [apoptoticcell] => LPC [apoptoticcell] (catalysed by PLA2G6 [apoptoticcell]; PMID 32251387)
- LPC [apoptoticcell] => LPC [secreted] (transport; catalysed by ABCA1 [apoptoticcell]; PMID 32251387)
- XKR8 [apoptoticcell] activates Phosphatidylserin [apoptoticcell] (PMID 32251387)
- Phosphatidylserin [apoptoticcell] activates PROS1 (PMID 28167649)
- Phosphatidylserin [apoptoticcell] activates GAS6 (PMID 28167649)
- Phosphatidylserin [apoptoticcell] activates CD300 [macrophage] (PMID 28167649)
- Phosphatidylserin [apoptoticcell] activates ADGRB1 [macrophage] (PMID 28167649)
- Phosphatidylserin [apoptoticcell] activates TIM1:TIM3 (HAVCR1, HAVCR2) [macrophage] (PMID 28167649)
- Phosphatidylserin [apoptoticcell] activates MFGE8 [secreted] (PMID 28167649)
- Phosphatidylserin [apoptoticcell] activates CCN1 (PMID 28167649)
- PROS1 activates TAMs (MERTK, TYRO3, AXL) [macrophage] (PMID 28167649)
- TAMs (MERTK, TYRO3, AXL) [macrophage] activates PI3K [macrophage] (PMID 28167649)
- PI3K [macrophage] activates AKT [macrophage] (PMID 28167649)
- GAS6 activates TAMs (MERTK, TYRO3, AXL) [macrophage] (PMID 28167649)
- CD300 [macrophage] activates PI3K [macrophage] (PMID 28167649)
- CD300 [macrophage] may activate IL10 [macrophage] (PMID 28167649)
- CD300 [macrophage] may activate TLR4 [macrophage] (PMID 28167649)
- CD300 [macrophage] may activate IL4 [macrophage] (PMID 28167649)
- IL4 [macrophage] => IL4 [secreted] (transport; PMID 22566847)
- IL4 [secreted] activates IL4 Receptor [macrophage] (PMID 22566847)
- ADGRB1 [macrophage] activates RAC [macrophage] (PMID 28167649)
- ADGRB1 [macrophage] may inhibit TNF [macrophage] (PMID 28167649)
- ADGRB1 [macrophage] may inhibit IL6 [macrophage] (PMID 28167649)
- ADGRB1 [macrophage] may inhibit IL1 [macrophage] (PMID 28167649)
- ADGRB1 [macrophage] may inhibit IL33 [macrophage] (PMID 28167649)
- TIM1:TIM3 (HAVCR1, HAVCR2) [macrophage] activates PI3K [macrophage] (PMID 28167649)
- TIM1:TIM3 (HAVCR1, HAVCR2) [macrophage] may inhibit TNF [macrophage] (PMID 28167649)
- TIM1:TIM3 (HAVCR1, HAVCR2) [macrophage] may inhibit IL6 [macrophage] (PMID 28167649)
- TIM1:TIM3 (HAVCR1, HAVCR2) [macrophage] may inhibit CCL5 [macrophage] (PMID 28167649)
- CCN1 activates AvB3 [macrophage] (PMID 28167649)
- CCN1 activates AvB5 [macrophage] (PMID 28167649)
- ATPAF1 [apoptoticcell] inhibits Phosphatidylserin [apoptoticcell] (PMID 32251387)
- DFFA [apoptoticcell] inhibits CAD [apoptoticcell] (PMID 32251387)
- CAD [apoptoticcell] => CAD [nucleus] (transport; PMID 32251387)
- Ca2+ [apoptoticcell] activates ANO6 [apoptoticcell] (PMID 32251387)
- ANO6 [apoptoticcell] activates Phosphatidylserin [apoptoticcell] (PMID 32251387)
- DNA [macrophage] activates CGAS [macrophage] (PMID 32251387)
- DNA [macrophage] activates AIM2 [macrophage] (PMID 32251387)
- ATP:GTP [cytosol] activates cGAMP [macrophage] (catalysed by CGAS [macrophage]; PMID 32251387)
- AIM2 [macrophage] activates CASP1 [macrophage] (PMID 32251387)
- CASP1 [macrophage] activates immune response [macrophage] (PMID 32251387)
- IGM activates FCReceptor [macrophage] (PMID 32251387)
- CD47 [viablecell] activates SIRPA [macrophage] (PMID 32251387)
- SIRPA [macrophage] activates PTPN6 [macrophage] (PMID 32251387)
- SIRPA [macrophage] activates PTPN11 [macrophage] (PMID 32251387)
- PTPN6 [macrophage] may inhibit apoptotic cell clearance [macrophage] (PMID 32251387)
- PTPN11 [macrophage] may inhibit apoptotic cell clearance [macrophage] (PMID 32251387)
- CD24 [viablecell] activates SIGLEC10 [macrophage] (PMID 32251387)
- SIGLEC10 [macrophage] activates PTPN11 [macrophage] (PMID 32251387)
- SIGLEC10 [macrophage] activates PTPN6 [macrophage] (PMID 32251387)
- TRIO [macrophage] activates RHOG [macrophage] (PMID 32251387)
- RHOG [macrophage] activates ELMO (ELMO1, ELMO2, ELMO3) [macrophage] (PMID 32251387)
- LXRs (NR1H3, NR1H2) [nucleus] may activate apoptotic cell clearance [macrophage] (PMID 32251387)
- LXRs (NR1H3, NR1H2) [nucleus] activates MERTK [macrophage] (PMID 32251387)
- PECAM1 [viablecell] activates PECAM1 [macrophage] (PMID 32251387)
- PECAM1 [macrophage] activates PTPN6 [macrophage] (PMID 32251387)
- GULP1:LRP1 [cytosol] activates RAC [macrophage] (PMID 32251387)
- DOCK1:ELMO [cytosol] activates RAC [macrophage] (PMID 32251387)

Genes: IL4, IL12B, IL12A, IL13, IRF3, NOS2, IL2RG, IL13RA1, STAT6, PPARG, CD36, IL10, CX3CL1, GAS6, PROS1, CCN1, ITGB5, ITGAV, ITGB3, AKT1, MFGE8, ADAM10, ADAM17, SPHK1, SPHK2, NT5E, ADORA2B, ADORA2A, PTGS2, ENTPD1, PANX1, CXCL1, CXCL2, VEGFA, TGFB1, ABCA1, IL6, CCL5, IL33, HMOX1, EREG, EPO, NR4A1, THBS1, CREB1, HAVCR1, HAVCR2, MERTK, TYRO3, AXL, PTGER2, PTGER4, REL, CASP3, PLA2G6, PPARA, TNF, PTPN6, PTPN11, ATPAF1, XKR8, ANO6, DFFA, CAD, IL1A, CGAS, AIM2, TBK1, CASP1, LRP1, GULP1, DOCK1, TRIO, RHOG, ELMO1, ELMO2, ELMO3, WASF1, ACTR2, ACTR3, NR1H3, NR1H2, PECAM1

Small molecules and drugs: PGE2, LXA4, ATP, S1P, Phosphatidylserin, cAMP, adenosine, AMP, RvD1, RvE1, sphingosine, phosphatidylcholine, LPC, Ca2+, cGAMP, GTP, UTP

Outcomes and processes: m2 phenotype and behavior, apoptotic cell clearance, apoptotic process, immune response, neutrophil extravasation